Reaction: H2O + L-Formylkynurenine <-> Formate + L-Kynurenine (SABIO-RK)

Cupriavidus metallidurans: arylformamidase (EC 3.5.1.9), kynB (P0C8P4). Source: NAD biosynthesis: identification of the tryptophan to quinolinate pathway in bacteria (PMID 14700627).
  - H2O + L-Formylkynurenine => L-Kynurenine + Formate; rate law Michaelis-Menten; recombinant; pH 7.4, 37 °C; kcat/Km(L-Formylkynurenine) 1.03e+04 M^-1 s^-1, kcat 0.77 ± 0.03 s^-1, Km(L-Formylkynurenine) 7.5e-05 ± 9e-06 M, concentration(L-Formylkynurenine) 0 to 0.001 M
Mus musculus: arylformamidase (EC 3.5.1.9), Afmid (Q8K4H1). Source: Cloning, expression, and catalytic triad of recombinant arylformamidase (PMID 15935693).
  - L-Formylkynurenine + H2O => L-Kynurenine + Formate; tissue liver; rate law Michaelis-Menten; pH 7.4; Km(L-Formylkynurenine) 0.00018 ± 2e-05 M, Vmax 0.0008833 ± 6.667e-05 M s^-1, concentration(L-Formylkynurenine) 1e-05 to 0.005 M
  - H2O + L-Formylkynurenine => Formate + L-Kynurenine; tissue liver; rate law Michaelis-Menten; recombinant; pH 7.4; Vmax 0.001 ± 1.667e-05 M s^-1, Km(L-Formylkynurenine) 0.00019 ± 1e-05 M, concentration(L-Formylkynurenine) 1e-05 to 0.005 M